Regulatory Mechanisms That Guide the Fetal to Postnatal Transition of Cardiomyocytes
Regulatory Mechanisms That Guide the Fetal to Postnatal Transition of Cardiomyocytes. Patrick G. Burgon, et al. Cells. 2023 Sep;12(18):2324. PMC10528641, F2

The transition of mammalian cardiomyocyte (CM) growth signaling pathways that convert proliferative fetal cardiomyocytes into hypertrophic adult cardiomyocytes. Top panel. The Hippo pathway is the primary fetal cardiomyogenic hyperplasia program (green) that regulates fetal CM number prior to birth (0 d). Birth triggers the perinatal transition program (yellow) that facilitates the conversion of fetal CM into adult hypertrophic CMs (red). MicroRNAs are excellent candidate molecules that propagate the CM perinatal transition. The mTOR pathway is the principal pathway that controls CM physiological hypertrophy. 0 d = time of birth and 14 d = 14 days post-birth. Bottom Panel: Highlights the differences between fetal (green) and adult (red) cardiomyocytes.

Possible Homo sapiens genes, matched automatically to the figure's text: MST1, LATS1, LATS2, SAV1, PTEN, MTOR
